Left side:
- 1-hexadecanoyl-2-(9Z,12Z-octadecadienoyl)-sn-glycero-3-phosphoethanolamine [1-hexadecanoyl-2-(9Z,12Z-octadecadienoyl)-sn-glycero-3-phosphoethanolamine zwitterion]: CHEBI:73008; formula C39H74NO8P, charge 0; SMILES CCCCC/C=C\C/C=C\CCCCCCCC(=O)O[C@H](COC(=O)CCCCCCCCCCCCCCC)COP(=O)([O-])OCC[NH3+]
- H2O [water]: CHEBI:15377; formula H2O, charge 0; SMILES O
Right side:
- 2-(9Z,12Z)-octadecadienoyl-sn-glycero-3-phosphoethanolamine [2-linoleoyl-sn-glycero-3-phosphoethanolamine zwitterion]: CHEBI:76090; formula C23H44NO7P, charge 0; SMILES CCCCC/C=C\C/C=C\CCCCCCCC(=O)O[C@H](CO)COP(=O)([O-])OCC[NH3+]
- hexadecanoate: CHEBI:7896; formula C16H31O2, charge -1; SMILES CCCCCCCCCCCCCCCC(=O)[O-]
- H(+) [hydron]: CHEBI:15378; formula H, charge 1; SMILES [H+]
Reaction SMILES (left to right): [H][C@@](COC(=O)CCCCCCCCCCCCCCC)(COP(=O)([O-])OCC[NH3+])OC(=O)CCCCCCC/C=C\C/C=C\CCCCC.[H]O[H]>>CCCCC/C=C\C/C=C\CCCCCCCC(=O)O[C@H](CO)COP(=O)([O-])OCC[NH3+].CCCCCCCCCCCCCCCC(=O)[O-].[H+]
Status: approved, chemically balanced.

Enzymes curated in Swiss-Prot (6 proteins, 4 organisms):
- Homo sapiens (Human): PLAAT3, Phospholipase A and acyltransferase 3 (P53816; physiological direction left-to-right; experimental; PMID:19615464); PLAAT2, Phospholipase A and acyltransferase 2 (Q9NWW9; physiological direction left-to-right; experimental; PMID:19615464); PLAAT4, Phospholipase A and acyltransferase 4 (Q9UL19; physiological direction left-to-right; experimental; PMID:19615464)
- Rattus norvegicus (Rat): Plaat3, Phospholipase A and acyltransferase 3 (P53817; physiological direction left-to-right; experimental; PMID:19047760)
- Mus musculus (Mouse): Plaat3, Phospholipase A and acyltransferase 3 (Q8R3U1; physiological direction left-to-right; by similarity)
- Pongo abelii (Sumatran orangutan) (Pongo pygmaeus abelii): PLAAT3, Phospholipase A and acyltransferase 3 (Q5R611; physiological direction left-to-right; by similarity)

Literature: PMID:19047760, PMID:19615464

These participants make up RHEA:45164: 1-hexadecanoyl-2-(9Z,12Z-octadecadienoyl)-sn-glycero-3-phosphoethanolamine + H2O = 2-(9Z,12Z)-octadecadienoyl-sn-glycero-3-phosphoethanolamine + hexadecanoate + H(+)
